Drug: Leuprolide (USAN)
KEGG drug D08113
Also called: Leuprorelin (INN); Enantone (TN)

## Properties
Formula: C59H84N16O12
Exact mass: 1208.6455
Mol weight: 1209.40

## Efficacy
Antineoplastic, Gonadotropin-releasing hormone receptor agonist

## Targets
GNRHR

## Pathways of the targets
Neuroactive ligand-receptor interaction (hsa04080)
GnRH signaling pathway (hsa04912)

## Class
Hormonal agent
DG01494  Gonadotropin-releasing hormone receptor agonist

## Classification
Anatomical Therapeutic Chemical (ATC) classification > L ANTINEOPLASTIC AND IMMUNOMODULATING AGENTS > L02 ENDOCRINE THERAPY > L02A HORMONES AND RELATED AGENTS > L02AE Gonadotropin releasing hormone analogues > L02AE02 Leuprorelin
Drug groups > Hormonal agent > DG01494  Gonadotropin-releasing hormone receptor agonist > DG00730  Leuprorelin
Target-based classification of drugs > G Protein-coupled receptors > Rhodopsin family > Gonadotropin-releasing hormone > GNRHR

## Comment
Palliative treatment of prostate cancer
Same as: C07612
ATC code: L02AE02
Chemical structure group: DG00730
Product (DG00730): D00989<JP/US> D12337<US>

## Cross-references
CAS: 53714-56-0
PubChem: 96024803
ChEBI: 6427
LigandBox: D08113
J-GLOBAL: J34.477J
